Nicotinate and nicotinamide metabolism (KEGG pathway)

78 reactions in ModelSEED biochemistry, ordered through shared intermediates.

1. H2O + NAD => H+ + Nicotinamide + ADPribose
  NAD nucleosidase, mitochondrial, rxn00075; EC 3.2.2.5, 3.2.2.6
2. H2O + Nicotinamide <=> NH3 + Niacin
  Nicotinamide amidohydrolase, rxn00938; EC 3.5.1.19, 3.5.1.4
3. H2O + NADP + Niacin <=> NADPH + H+ + 6-Hydroxynicotinate
  nicotinate:NADP+ 6-oxidoreductase (hydroxylating), rxn01261; EC 1.17.1.5
4. H2O + O2 + 6-Hydroxynicotinate => H2O2 + 2,6-Dihydroxynicotinate
  6-hydroxynicotinate:O2 oxidoreductase, rxn04998; EC 1.17.3.3
5. H2O + O2 + 2,6-Dihydroxynicotinate => CO2 + Formate + H+ + Maleamate
  R07983, rxn07773
6. NH3 + Maleate <=> H2O + Maleamate
  maleamate amidohydrolase, rxn02523; EC 3.5.1.107
7. H2O + N-Formyl maleamic acid <=> Formate + H+ + Maleamate
  N-formylmaleamic acid amidohydrolase, rxn12748; EC 3.5.1.106
8. H2O + NAD => AMP + 2 H+ + Nicotinamide ribonucleotide
  NAD+ phosphohydrolase, rxn00076; EC 3.6.1.22, 3.6.1.9; dG'0 -10.3 +/- 1.8 kcal/mol (dGPredictor)
9. ATP + H+ + Nicotinamide ribonucleotide <=> NAD + PPi
  ATP:nicotinamide-nucleotide adenylyltransferase, rxn00105; EC 2.7.7.1, 2.7.7.18; dG'0 0.6 +/- 0.0 kcal/mol (openTECR)
10. ATP + NAD <=> NADP + ADP + H+
  ATP:NAD+ 2'-phosphotransferase, rxn00077; EC 2.7.1.23; dG'0 -2.0 +/- 0.0 kcal/mol (openTECR)
11. NAD + NADPH <=> NADH + NADP
  NADPH:NAD+ oxidoreductase, rxn00083; EC 1.6.1.1, 1.6.1.2, 1.6.1.3; dG'0 0.0 +/- 0.1 kcal/mol (eQuilibrator)
12. H2O + NADP => NAD + Phosphate
  NADP+ 2'-phosphohydrolase, rxn00088; EC 3.1.3.-, 3.1.3.2; dG'0 -5.0 +/- 2.1 kcal/mol (dGPredictor)
13. H2O + NADP => H+ + Nicotinamide + ADPribose 2'-phosphate
  NADP+ glycohydrolase, rxn00089; EC 3.2.2.5, 3.2.2.6
14. S-Adenosyl-L-methionine + Nicotinamide <=> S-Adenosyl-homocysteine + 1-Methylnicotinamide
  S-Adenosyl-L-methionine:nicotinamide N-methyltransferase, rxn00939; EC 2.1.1.1
15. H2O + O2 + 1-Methylnicotinamide => H2O2 + H+ + 1-Methyl-4-pyridone-3-carboximide
  Aldehyde:oxygen oxidoreductase, rxn11592; EC 1.2.3.1
16. Maleate <=> Fumarate
  Maleate cis-trans-isomerase, rxn00803; EC 5.2.1.1
17. 2,3-Dimethylmalate <=> Pyruvate + Propionate
  2,3-Dimethylmalate pyruvate-lyase, rxn00987; EC 4.1.3.32; dG'0 0.4 +/- 0.0 kcal/mol (openTECR)
18. 2,3-Dimethylmalate <=> H2O + Dimethylmaleic acid
  (2R,3S)-2,3-dimethylmalate hydro-lyase (dimethylmaleate-forming), rxn02202; EC 4.2.1.85; dG'0 1.0 +/- 0.6 kcal/mol (openTECR)
19. Methylitaconate <=> Dimethylmaleic acid
  Methylitaconate delta2-delta3-isomerase, rxn02204; EC 5.3.3.6; dG'0 -0.7 +/- 0.0 kcal/mol (openTECR)
20. H2O + A + (R,S)-Nicotine <=> (S)-6-Hydroxynicotine + AH2
  Nicotine:(acceptor) 6-oxidoreductase (hydroxylating), rxn06265; EC 1.5.99.4
21. H2O + O2 + (S)-6-Hydroxynicotine => H2O2 + 6-Hydroxypseudooxynicotine
  (S)-6-Hydroxynicotine:oxygen oxidoreductase, rxn02292; EC 1.5.3.5
22. O2 + 2 6-Hydroxypseudooxynicotine => 2 2,6-Dihydroxypseudooxynicotine
  6-hydroxypseudooxynicotinemonooxygenase, rxn07345; EC 1.14.18.-
23. H2O + 2,6-Dihydroxypseudooxynicotine => H+ + 2,6-Dihydroxypyridine + 4-Methylaminobutyrate
  2,6-dihydroxypseudooxynicotinehydrolase, rxn07346; EC 3.7.1.-, 3.7.1.19; dG'0 -11.5 +/- 0.6 kcal/mol (eQuilibrator)
24. NADH + O2 + H+ + 2,6-Dihydroxypyridine => H2O + NAD + 2,3,6-Trihydroxypyridine
  2,6-dihydroxypyridine,NADH:oxygen oxidoreductase (3-hydroxylating), rxn02881; EC 1.14.13.10
25. O2 + 2,3,6-Trihydroxypyridine => CO2 + H+ + Maleamate
  R07949, rxn07739
26. H2O + A + (R,S)-Nicotine <=> (R)-6-Hydroxynicotine + AH2
  R07946, rxn07736; EC 1.5.99.4
27. H2O + O2 + (R)-6-Hydroxynicotine => H2O2 + 6-Hydroxypseudooxynicotine
  (R)-6-hydroxynicotine:oxygen oxidoreductase, rxn04956; EC 1.5.3.6
28. 2 H2O + 6-Hydroxypseudooxynicotine => 5 H+ + Methanamine + 6-Hydroxy-3-succinoylpyridine
  R09471, rxn16313
29. H2O + 6-Hydroxy-3-succinoylpyridine <=> 4-Oxobutanoate + 2,5-Dihydroxypyridine
  6-hydroxy-3-succinoylpyridine hydrolase, rxn16314; EC 3.7.1.-; dG'0 3.5 +/- 0.7 kcal/mol (eQuilibrator)
30. O2 + 2,5-Dihydroxypyridine => H+ + N-Formyl maleamic acid
  2,5-dihydroxypyridine:oxygen 5,6-oxidoreductase, rxn12749; EC 1.13.11.9
31. NH3 + 2-Formylglutarate => 2 H2O + 1,4,5,6-Tetrahydro-6-oxonicotinate
  6-oxo-1,4,5,6-tetrahydronicotinate amidohydrolase, rxn07774; EC 3.5.2.18
32. NADH + H+ + 2-Formylglutarate <=> NAD + (S)-2-(Hydroxymethyl)glutarate
  (S)-2-hydroxymethylglutarate:NAD+ oxidoreductase, rxn07775; EC 1.1.1.291; dG'0 -6.9 +/- 0.3 kcal/mol (eQuilibrator)
33. (S)-2-(Hydroxymethyl)glutarate <=> H2O + 2-Methyleneglutarate
  R07986, rxn07776
34. 2-Methyleneglutarate <=> Methylitaconate
  2-methyleneglutarate carboxy-methylenemethylmutase, rxn02756; EC 5.4.99.4; dG'0 0.9 +/- 0.0 kcal/mol (openTECR)
35. H2O + A + (R)-Nicotine <=> (S)-6-Hydroxynicotine + AH2
  Nicotine:(acceptor) 6-oxidoreductase (hydroxylating), rxn15375; EC 1.5.99.4
36. H2O + A + (R)-Nicotine <=> (R)-6-Hydroxynicotine + AH2
  R07946, rxn15709; EC 1.5.99.4
37. NAD + 3,3'-bipyridine-2,2',5,5',6,6'-hexol => NADH + Blue pigment
  3,3'-bipyridine-2,2',5,5',6,6'-hexol:NAD+ 11-oxidoreductase, rxn40025; EC 1.1.1.328
38. NADP + 3,3'-bipyridine-2,2',5,5',6,6'-hexol => NADPH + Blue pigment
  3,3'-bipyridine-2,2',5,5',6,6'-hexol:NADP+ 11-oxidoreductase, rxn40026
39. ATP + NH3 + Deamido-NAD <=> NAD + PPi + AMP + H+
  deamido-NAD+:ammonia ligase (AMP-forming), rxn00138; EC 6.3.1.5, 6.3.5.1; dG'0 -4.7 +/- 0.7 kcal/mol (eQuilibrator)
40. H2O + ATP + L-Glutamine + Deamido-NAD <=> NAD + PPi + AMP + L-Glutamate + H+
  Deamido-NAD+:L-glutamine amido-ligase (AMP-forming), rxn00190; EC 6.3.5.1; dG'0 -9.3 +/- 0.8 kcal/mol (eQuilibrator)
41. O2 + L-Aspartate => H2O2 + Iminoaspartate
  L-aspartate:oxygen oxidoreductase, rxn00338; EC 1.4.3.16
42. Glycerone-phosphate + Iminoaspartate => 2 H2O + Phosphate + H+ + Quinolinate
  glycerone phosphate:iminosuccinate alkyltransferase (cyclizing), rxn02988; EC 2.5.1.72
43. CO2 + PPi + Nicotinate ribonucleotide <=> 2 H+ + PRPP + Quinolinate
  Nicotinate-nucleotide:pyrophosphate phosphoribosyltransferase (carboxylating), rxn02402; EC 2.4.2.19
44. H2O + ATP + PRPP + Niacin <=> ADP + Phosphate + PPi + Nicotinate ribonucleotide
  nicotinic acid mononucleotide pyrophosphorylase, rxn08981; EC 2.4.2.11, 6.3.4.21; dG'0 -6.8 +/- 2.1 kcal/mol (dGPredictor)
45. PPi + Nicotinate ribonucleotide <=> H+ + PRPP + Niacin
  Nicotinate D-ribonucleotide:diphosphate phosphoribosyltransferase, rxn01265; EC 2.4.2.11; dG'0 -0.2 +/- 0.0 kcal/mol (openTECR)
46. S-Adenosyl-L-methionine + Niacin <=> S-Adenosyl-homocysteine + Gynesine
  S-Adenosyl-L-methionine:nicotinate N-methyltransferase, rxn01262; EC 2.1.1.7
47. H2O + Nicotinamide ribonucleotide => H+ + ribose-5-phosphate + Nicotinamide
  Nicotinamide D-ribonucleotide phosphoribohydrolase, rxn00940; EC 3.2.2.14, 3.2.2.6
48. PPi + Nicotinamide ribonucleotide <=> H+ + PRPP + Nicotinamide
  nicotinamide-D-ribonucleotide:diphosphate phospho-alpha-D-ribosyltransferase, rxn00941; EC 2.4.2.12
49. Phosphate + N-Ribosylnicotinamide <=> H+ + Nicotinamide + Ribose 1-phosphate
  N-Ribosylnicotinamide:orthophosphate ribosyltransferase, rxn01646; EC 2.4.2.1; dG'0 -4.7 +/- 0.0 kcal/mol (openTECR)
50. Phosphate + Nicotinate D-ribonucleoside <=> H+ + Niacin + Ribose 1-phosphate
  Nicotinate D-ribonucleoside:orthophosphate ribosyltransferase, rxn01647; EC 2.4.2.1
51. H+ + Niacin + 1-Methylpyrrolinium => CO2 + Nicotine
  R02861, rxn02053
52. H2O + Nicotine + A <=> (S)-6-Hydroxynicotine + AH2
  Nicotine:(acceptor) 6-oxidoreductase (hydroxylating), rxn15374; EC 1.5.99.4
53. H2O + N-Ribosylnicotinamide => H+ + D-Ribose + Nicotinamide
  N-ribosylnicotinamide ribohydrolase, rxn00942; EC 3.2.2.1
54. NADP + Niacin <=> Nicotinamide + NAADP
  NADP+:nicotinate ADP-ribosyltransferase, rxn39259; EC 2.4.99.20
55. H2O + Nicotinamide ribonucleotide <=> NH3 + Nicotinate ribonucleotide
  Nicotinamide-D-ribonucleotide amidohydrolase, rxn01669; EC 3.5.1.42
56. ATP + H+ + Nicotinate ribonucleotide <=> PPi + Deamido-NAD
  ATP:nicotinamide-nucleotide adenylyltransferase, rxn02155; EC 2.7.7.1, 2.7.7.18; dG'0 -2.1 +/- 1.8 kcal/mol (dGPredictor)
57. H2O + Deamido-NAD => AMP + 2 H+ + Nicotinate ribonucleotide
  Deamino-NAD+ nucleotidohydrolase, rxn02154; EC 3.6.1.22, 3.6.1.9; dG'0 -7.9 +/- 1.8 kcal/mol (dGPredictor)
58. H2O + Nicotinate ribonucleotide => Phosphate + Nicotinate D-ribonucleoside
  Nicotinate D-ribonucleotide phosphohydrolase, rxn02400; EC 3.1.3.5; dG'0 -3.3 +/- 1.5 kcal/mol (dGPredictor)
59. H2O + Nicotinate D-ribonucleoside => H+ + D-Ribose + Niacin
  nicotinate D-ribonucleoside ribohydrolase, rxn39982
60. ATP + Glycine + Niacin <=> PPi + AMP + H+ + Nicotinurate
  R01723, rxn11953
61. H2O + Nicotinamide ribonucleotide <=> Phosphate + N-Ribosylnicotinamide
  Nicotinamide ribonucleotide phosphohydrolase, rxn01670; EC 3.1.3.5
62. ATP + N-Ribosylnicotinamide <=> ADP + H+ + Nicotinamide ribonucleotide
  ATP:N-ribosylnicotinamide 5'-phosphotransferase, rxn01671; EC 2.7.1.22
63. H2O + Nicotinamide ribonucleotide => H+ + Nicotinamide + alpha-D-Ribose 5-phosphate
  Nicotinamide D-ribonucleotide phosphoribohydrolase, rxn15164; EC 3.2.2.14
64. ADP + H+ + Nicotinate ribonucleotide <=> ATP + Nicotinate D-ribonucleoside
  ATP:beta-D-ribosylnicotinate 5-phosphotransferase, rxn02401; EC 2.7.1.173, 2.7.1.22; dG'0 3.8 +/- 1.5 kcal/mol (dGPredictor)
65. NADPH + H+ + Iminoaspartate => NADP + L-Aspartate
  L-aspartate:NADP+ oxidoreductase (deaminating), rxn05117; EC 1.4.1.21
66. NADH + H+ + Iminoaspartate => NAD + L-Aspartate
  L-aspartate:NAD+ oxidoreductase (deaminating), rxn05119; EC 1.4.1.21
67. 2 H+ + 6-Hydroxynicotinate + Reducedferredoxin <=> 1,4,5,6-Tetrahydro-6-oxonicotinate + Oxidizedferredoxin
  1,4,5,6-Tetrahydro-6-oxonicotinate:ferredoxin oxidoreductase, rxn06329; EC 1.3.7.1
68. 2,6-Dihydroxypseudooxynicotine => H2O + H+ + 2,6-Dihydroxy-N-methylmyosmine
  R07947, rxn07737
69. H2O + O2 + 1-Methylnicotinamide => H2O2 + H+ + N'-Methyl-2-pyridone-5-carboxamide
  Aldehyde:oxygen oxidoreductase, rxn11917; EC 1.2.3.1
70. 2 O2 + 2 2,3,6-Trihydroxypyridine => 2 H2O2 + H+ + Blue pigment
  R07948, rxn12015
71. NADH + O2 + 2 H+ + 6-Hydroxynicotinate => H2O + NAD + CO2 + 2,5-Dihydroxypyridine
  6-hydroxynicotinate,NADH:oxygen oxidoreductase (3-hydroxylating, decarboxylating), rxn12746; EC 1.14.13.114
72. H2O + N-Ribosylnicotinamide => H+ + Nicotinamide + beta-D-Ribofuranose
  N-ribosylnicotinamide ribohydrolase, rxn15165; EC 3.2.2.-, 3.2.2.1
73. H2O + Nicotine + A <=> (R)-6-Hydroxynicotine + AH2
  R07946, rxn15708; EC 1.5.99.4
74. H2O + Niacin + 2 Ferricytochrome <=> 2 H+ + 2 Ferrocytochrome + 6-Hydroxynicotinate
  nicotinate:cytochrome 6-oxidoreductase (hydroxylating), rxn16315; EC 1.17.2.1
75. H2O + O2 + 4-Methylaminobutyrate => H2O2 + Formaldehyde + GABA
  4-methylaminobutyrate oxidase (demethylating), rxn23355; EC 1.5.3.-, 1.5.3.19
76. H2O + 6-Hydroxypseudooxynicotine + A <=> AH2 + 2,6-Dihydroxypseudooxynicotine
  6-hydroxypseudooxynicotinemonooxygenase, rxn39814; EC 1.5.99.14
77. 2 NADH + O2 + 2 H+ + 6-Hydroxy-3-succinoylpyridine => H2O + 2 NAD + 4-Oxobutanoate + 2,5-Dihydroxypyridine
  4-(6-hydroxypyridin-3-yl)-4-oxobutanoate,NADH:oxygen oxidoreductase (3-hydroxylating, succinate semialdehyde releasing), rxn39954; EC 1.14.13.163
78. H2O + O2 + 4-Methylaminobutyrate => H2O2 + Methanamine + 4-Oxobutanoate
  4-methylaminobutanoate methylamidohydrolase, rxn40005; EC 1.5.3.21